Caption: Metabolic map of the phenolic and benzoxazinoid pathways in maize. Solid arrows represent enzymatic conversions for which experimental evidence is available, and dashed arrows represent suggested conversions. Two successive arrows represent two or more metabolic conversions. Metabolic shifts in C2-Idf mutants compared with C2 control plants (–) are indicated in color, where red represents a significant increase and blue represents a significant decrease in abundance. Only those metabolic sinks that have been measured in the C2-Idf mutants are shown. Reduced biosynthesis of anthocyanins in C2-Idf mutants has been reported by . The position of the CHS (C2) enzyme is emphasized in a blue boldface font. CAD, Cinnamyl alcohol dehydrogenase; CCoAOMT, caffeoyl-CoA O-methyltransferase; CCR, cinnamoyl-CoA reductase; CGT, C-glycosyltransferase; C3H, p-coumarate 3-hydroxylase; C4H, cinnamate-4-hydroxylase; CHI, chalcone isomerase; 4CL, 4-coumarate:CoA ligase; COMT, caffeic acid O-methyltransferase; CSE, caffeoyl shikimate esterase; F2H, flavanone 2-hydroxylase; F3H, naringenin 3-dioxygenase; F3′H, flavonoid 3′-hydroxylase; F5H, ferulate 5-hydroxylase; F5′H, flavonoid 5′-hydroxylase; FLS, flavonol synthase; FNS, flavone synthase; FOMT, flavonoid O-methyltransferase; HCALDH, hydroxycinnamaldehyde dehydrogenase; HCT, p-hydroxycinnamoyl-CoA:quinate/shikimate p-hydroxycinnamoyltransferase; HQT, hydroxycinnamoyl-CoA:quinate hydroxycinnamoyltransferase; PAL, Phe ammonia lyase; PMT, p-coumaroyl-CoA:monolignol transferase; TAL, Tyr ammonia lyase; UGT, UDP-glucosyltransferase. The relation between TAL and PAL activity has been reported by for maize and by for brachypodium. Enzymes involved in the general phenylpropanoid (PAL, TAL, C4H, 4CL, HCT, C3H, and CCoAOMT) and monolignol-specific (CCR, F5H, COMT, and CAD) pathways are described by . Homologs for the Arabidopsis HCALDH () are present in maize (; ). PMT has been shown in rice (), brachypodium (), and maize (). The flavone biosynthesis pathway is shown according to , , and , . The enzymes involved in the metabolic route via F2H toward apigenin and luteolin conjugates has been described in rice, wheat, and buckwheat (Fagopyrum esculentum; ; ). The biosynthetic routes via HCT and HQT have been described in switchgrass () and suggested to be present in maize (). In addition, HCT of sorghum (Sorghum bicolor) has been studied via in vitro activity assays (). The FOMT involved in the conversion of luteolin and selgin into chrysoeriol and tricin, respectively, in maize is described by and is identical to the COMT involved in the conversion of 5-hydroxyconiferaldehyde to sinapaldehyde described by , , and . Question marks indicate biosynthetic steps that are questionable; the reaction from p-coumaric acid toward caffeic acid via a C3H/C4H complex has so far only been shown by in vitro tests using poplar enzymes (). The activity of CSE has been described in switchgrass (; ), but the absence of close homologs with the reported Arabidopsis CSE (; ) makes it questionable whether this reaction is present in maize. For nomenclature of the oligolignols, see Supplemental Table S2.
Paper: Silencing CHALCONE SYNTHASE in Maize Impedes the Incorporation of Tricin into Lignin and Increases Lignin Content. Nubia B. Eloy, et al. Plant Physiol. 2017 Feb;173(2):998-1016. PMC5291018, F1
Pathway figure: Metabolic map of the phenolic and benzoxazinoid pathways in maize
